Curated chemical-gene interactions, Comparative Toxicogenomics Database
Organism: Homo sapiens

The compound results in decreased expression of mRNA:
- AIP, CBX3, CKB, COL6A1, COL8A2, CXCL1, CYP27A1, CYP3A7, CYP4A11, DSC1, DUSP11, E2F1, EGFR, EIF4EBP2, FABP5, FASTK, FGF1, FLG, GBA1, GDF2, GRB7, GSTM1, IGF2, IL10RA, IL24, KRT1, KRT10, KRT14, KRT17, KRT5, KRT6A, KRT75, LAMA2, LAMA3, MFAP2, MMP10, NEFL, ODC1, PTGS1, PTGS2, RHOA, RHOB, RNF5, S100A1, SERPINB2, SERPINB9, SLC16A1, SOCS1, SPRR1B, SULT2A1, TGM1, THBS1, VEGFC (PMID 15982314)
- FAS, MCL1 (PMID 17034753)

The compound results in increased expression of mRNA:
- ANXA1, APOD, CDKN1C, DUSP10, EMP1, FAM3C, FASN, FKBP8, G6PD, GDF15, GLUL, HBEGF, IGF1, IGFBP3, IL1B, ITGA4, KRT15, KRT19, KRT7, LAMC3, LCN2, NEDD9, PIR, PLAT, RPS13, S100A7, S100A8, S100A9, SERPINA3, SOCS2, TGFB1I1, TMSB4X (PMID 15982314)
- COL1A1, COL4A2, CRABP2, FOXA1, GATA6, IVL, KRT18, KRT8, MEIS1, MEIS2, MEOX1, MUC5AC, OLR1, PLAAT4, RARA, RARB, RARRES1, TGM2 (PMID 17034753)
- CYP26A1 (PMID 25492813)

The compound results in increased activity of protein:
- RARA, RARB, RARG (PMID 25492813)

The compound results in increased expression of protein:
- KRT19, KRT7 (PMID 15982314)

The compound affects the expression of mRNA:
- CDH1 (PMID 17034753)

Interactions in context:
- CYP1A1 protein results in increased chemical synthesis of the compound (PMID 10874126)
- CYP26A1 mRNA results in increased chemical synthesis of the compound (PMID 12091498)
- CYP26A1 mRNA results in increased metabolism of the compound (PMID 12091498)
- CYP26A1 protein results in increased chemical synthesis of the compound (PMID 17460545, 25492813)
- CYP26A1 protein results in increased metabolism of the compound (PMID 25492813)
- Ketoconazole inhibits the reaction [CYP26A1 mRNA results in increased chemical synthesis of the compound] (PMID 12091498)
- Ketoconazole inhibits the reaction [CYP26A1 mRNA results in increased metabolism of the compound] (PMID 12091498)
- [Ketoconazole results in decreased activity of CYP26A1 protein] which results in decreased chemical synthesis of the compound (PMID 25492813)
- [[Ketoconazole results in decreased activity of CYP26A1 protein] which results in decreased metabolism of Tretinoin] which results in decreased chemical synthesis of the compound (PMID 25492813)
- [R 115866 results in decreased activity of CYP26A1 protein] which results in decreased chemical synthesis of the compound (PMID 25492813)
- [[R 115866 results in decreased activity of CYP26A1 protein] which results in decreased metabolism of Tretinoin] which results in decreased chemical synthesis of the compound (PMID 25492813)
- CYP2C8 protein results in increased chemical synthesis of the compound (PMID 10874126)
- CYP2C9 protein results in increased chemical synthesis of the compound (PMID 10874126)
- CYP3A4 protein results in increased chemical synthesis of the compound (PMID 10874126)
- the compound results in increased activity of [RARG protein binds to RXRA protein] (PMID 30639747)

Effects on cell and tissue processes:
- [the compound results in increased activity of [RARG protein binds to RXRA protein]] which results in increased positive regulation of DNA-templated transcription, in COS Cells (PMID 30639747)
- [the compound results in increased activity of RARG protein] which results in increased positive regulation of DNA-templated transcription, in COS Cells (PMID 30639747)
- [4-(5,6,7,8-tetrahydro-5,5,8,8-tetramethyl-2-anthracenyl)benzoic acid results in increased xenobiotic metabolic process] which results in increased chemical synthesis of the compound, in Lung, Cell Line, Tumor (PMID 10953040)
- [furafylline results in decreased xenobiotic metabolic process] which results in decreased chemical synthesis of the compound, in Microsomes, Liver (PMID 10874126)
- [Ketoconazole results in decreased xenobiotic metabolic process] which results in decreased chemical synthesis of the compound, in Microsomes, Liver (PMID 10874126)
- [Paclitaxel results in decreased xenobiotic metabolic process] which results in decreased chemical synthesis of the compound, in Microsomes, Liver (PMID 10874126)
- [Sulfaphenazole results in decreased xenobiotic metabolic process] which results in decreased chemical synthesis of the compound, in Microsomes, Liver (PMID 10874126)
- [Troleandomycin results in decreased xenobiotic metabolic process] which results in decreased chemical synthesis of the compound, in Microsomes, Liver (PMID 10874126)

Compound: 4-oxoretinoic acid (MeSH C002202)
